Oligopeptides
Homo sapiens, Comparative Toxicogenomics Database, MeSH D009842

Oligopeptides analog results in increased expression of protein:
- ATG3, ATG5, ATG7, BAX, BECN1 (PMID 24875536)

Oligopeptides analog results in decreased phosphorylation of protein:
- AKT1, MTOR, RPS6KB1 (PMID 24875536)

Oligopeptides analog results in decreased expression of protein:
- ATG12, BCL2, CTSS (PMID 24875536)

Oligopeptides analog results in increased cleavage of protein:
- CASP3, PARP1 (PMID 24875536)

Oligopeptides analog results in increased phosphorylation of protein:
- MAPK1, MAPK3 (PMID 24875536)

Interactions in context:
- 2-(4-morpholinyl)-8-phenyl-4H-1-benzopyran-4-one promotes the reaction [Oligopeptides analog results in decreased phosphorylation of AKT1 protein] (PMID 24875536)
- Acetylcysteine inhibits the reaction [Oligopeptides analog results in decreased phosphorylation of AKT1 protein] (PMID 24875536)
- BECN1 mutant form inhibits the reaction [Oligopeptides analog results in increased cleavage of PARP1 protein] (PMID 24875536)
- benzyloxycarbonyl-valyl-alanyl-aspartic acid inhibits the reaction [Oligopeptides analog results in increased cleavage of CASP3 protein] (PMID 24875536)
- U 0126 inhibits the reaction [Oligopeptides analog results in increased phosphorylation of MAPK1 protein] (PMID 24875536)
- U 0126 inhibits the reaction [Oligopeptides analog results in increased phosphorylation of MAPK3 protein] (PMID 24875536)
- 2-(4-morpholinyl)-8-phenyl-4H-1-benzopyran-4-one promotes the reaction [Oligopeptides analog results in increased cleavage of PARP1 protein] (PMID 24875536)
- 3-methyladenine inhibits the reaction [Oligopeptides analog results in increased cleavage of PARP1 protein] (PMID 24875536)
- Acetylcysteine inhibits the reaction [Oligopeptides analog results in increased cleavage of PARP1 protein] (PMID 24875536)
- benzyloxycarbonyl-valyl-alanyl-aspartic acid inhibits the reaction [Oligopeptides analog results in increased cleavage of PARP1 protein] (PMID 24875536)

Effects on cell and tissue processes:
- 3-methyladenine inhibits the reaction [Oligopeptides analog results in increased apoptotic process], in Neuroglia, Cell Line, Tumor (PMID 24875536)
- BECN1 mutant form inhibits the reaction [Oligopeptides analog results in increased apoptotic process], in Neuroglia, Cell Line, Tumor (PMID 24875536)
- Oligopeptides analog results in increased apoptotic process, in Neuroglia, Cell Line, Tumor (PMID 24875536)
- 3-methyladenine inhibits the reaction [Oligopeptides analog results in increased autophagy], in Neuroglia, Cell Line, Tumor (PMID 24875536)
- Oligopeptides analog results in increased autophagy, in Neuroglia, Cell Line, Tumor (PMID 24875536)
- 2-(4-morpholinyl)-8-phenyl-4H-1-benzopyran-4-one inhibits the reaction [Oligopeptides analog results in decreased cell population proliferation], in Neuroglia, Cell Line, Tumor (PMID 24875536)
- 3-methyladenine inhibits the reaction [Oligopeptides analog results in decreased cell population proliferation], in Neuroglia, Cell Line, Tumor (PMID 24875536)
- Acetylcysteine inhibits the reaction [Oligopeptides analog results in decreased cell population proliferation], in Neuroglia, Cell Line, Tumor (PMID 24875536)
- BECN1 mutant form inhibits the reaction [Oligopeptides analog results in decreased cell population proliferation], in Neuroglia, Cell Line, Tumor (PMID 24875536)
- benzyloxycarbonyl-valyl-alanyl-aspartic acid inhibits the reaction [Oligopeptides analog results in decreased cell population proliferation], in Neuroglia, Cell Line, Tumor (PMID 24875536)
- Oligopeptides analog results in decreased cell population proliferation, in Neuroglia, Cell Line, Tumor (PMID 24875536)
- pyrazolanthrone inhibits the reaction [Oligopeptides analog results in decreased cell population proliferation], in Neuroglia, Cell Line, Tumor (PMID 24875536)
- Oligopeptides analog results in increased reactive oxygen species metabolic process, in Neuroglia, Cell Line, Tumor (PMID 24875536)
- Oligopeptides analog results in increased release of cytochrome c from mitochondria, in Neuroglia, Cell Line, Tumor (PMID 24875536)
